pregnenolone (Homo sapiens): relations recorded in Recon X
The pairs below are inferred automatically from reactions and complexes. Any citations are for those, not for the pair itself.

pregnenolone is produced from cholesterol [PMID 16232916]; pregnenolone sulfate [PMID 1606923, 10049998].
pregnenolone is used to produce 17alpha-hydroxypregnenolone [PMID 7893148, 10406467]; adenosine 3',5'-bismonophosphate(4-) [PMID 9799594, 11457664, 12145317]; pregnenolone sulfate [PMID 1606923, 9799594, 10049998, 11457664, 12145317]; progesterone [PMID 16023337].
pregnenolone reacts with 3'-phosphonato-5'-adenylyl sulfate(4-) [PMID 9799594, 11457664, 12145317]; sulfate [PMID 1606923, 10049998].